MNXR171666: reaction in the MetaNetX namespace

Reaction: cytidine(50) in tRNA + S-adenosyl-L-methionine = 5-methylcytidine(50) in tRNA + S-adenosyl-L-homocysteine
Not balanced or not checked.

The same reaction in each source database:
- Rhea 61488: cytidine(50) in tRNA + S-adenosyl-L-methionine = 5-methylcytidine(50) in tRNA + S-adenosyl-L-homocysteine + H(+)
